Pathway figure: Cdc6 contributes to cisplatin-resistance by activation of ATR-Chk1 pathway in bladder cancer cells
Paper: Cdc6 contributes to cisplatin-resistance by activation of ATR-Chk1 pathway in bladder cancer cells. Sansan Chen, et al. Oncotarget. 2016 Jun 28;7(26):40362-40376. PMC5130013, F9

Caption: Under DNA replication stress, e.g., CDDP treatment, Cdc6 collaborating with ATR binds to the damaged DNA, activates Chk1-Cdc25 pathway to arrest cell cycle allowing time for DNA repair and preventing aberrant mitosis entering without finishing DNA repair.
